# Hc
Organism: Mus musculus

Receptors in cell-cell communication lists:
- C5ar1 (C5a anaphylatoxin chemotactic receptor 1): listed by Baccin 2020, CellChatDB v2, CellTalkDB, ConnectomeDB2025, Ding 2016, LIANA mouse consensus, NicheNet v1, Skelly 2018, Yuzwa 2016; COMPLEMENT signalling; secreted signaling; KEGG: mmu04080; inferred from the human pair; secreted ligand; curators' verdict: not expressed; PMID 25568220, 10602324, 11773063, 15661745, 1847994, 9881961, 9553099
- C5ar2 (C5a anaphylatoxin chemotactic receptor 2): listed by Baccin 2020, CellTalkDB, ConnectomeDB2025, Ding 2016, LIANA mouse consensus, NicheNet v1, Skelly 2018; inferred from the human pair; secreted ligand; curators' verdict: not expressed; PMID 25568220, 11773063, 12899627
- Adra2a (Alpha-2A adrenergic receptor): listed by LIANA mouse consensus, NicheNet v1; predicted
- Grm7 (Metabotropic glutamate receptor 7): listed by LIANA mouse consensus, NicheNet v1; predicted
- Hcar1 (Hydroxycarboxylic acid receptor 1): listed by Cain 2020, NicheNet v1; predicted
- Hcar2 (Hydroxycarboxylic acid receptor 2): listed by Cain 2020, NicheNet v1; predicted
- Mtnr1a (Melatonin receptor type 1A): listed by LIANA mouse consensus, NicheNet v1; predicted
- Ackr3 (Atypical chemokine receptor 3): listed by NicheNet v1; predicted
- Adora1 (Adenosine receptor A1): listed by NicheNet v1; predicted
- Adora3 (Adenosine receptor A3): listed by NicheNet v1; predicted
- Adra2b (Alpha-2B adrenergic receptor): listed by NicheNet v1; predicted
- Adra2c (Alpha-2C adrenergic receptor): listed by NicheNet v1; predicted
- Agtr2 (Type-2 angiotensin II receptor): listed by NicheNet v1; predicted
- Aplnr (Apelin receptor): listed by NicheNet v1; predicted
- Bdkrb1 (B1 bradykinin receptor): listed by NicheNet v1; predicted
- Bdkrb2 (B2 bradykinin receptor): listed by NicheNet v1; predicted
- C3ar1 (C3a anaphylatoxin chemotactic receptor): listed by NicheNet v1; predicted
- Casr (Extracellular calcium-sensing receptor): listed by NicheNet v1; predicted
- Ccr1 (C-C chemokine receptor type 1): listed by NicheNet v1; predicted
- Ccr10 (C-C chemokine receptor type 10): listed by NicheNet v1; predicted
- Ccr2 (C-C chemokine receptor type 2): listed by NicheNet v1; predicted
- Ccr3 (Probable C-C chemokine receptor type 3): listed by NicheNet v1; predicted
- Ccr4 (C-C chemokine receptor type 4): listed by NicheNet v1; predicted
- Ccr5 (C-C chemokine receptor type 5): listed by NicheNet v1; predicted
- Ccr6 (C-C chemokine receptor type 6): listed by NicheNet v1; predicted
- Ccr7 (C-C chemokine receptor type 7): listed by NicheNet v1; predicted
- Ccr8 (C-C chemokine receptor type 8): listed by NicheNet v1; predicted
- Ccr9 (C-C chemokine receptor type 9): listed by NicheNet v1; predicted
- Chrm2 (Muscarinic acetylcholine receptor M2): listed by NicheNet v1; predicted
- Chrm4 (Muscarinic acetylcholine receptor M4): listed by NicheNet v1; predicted
- Cnr1 (Cannabinoid receptor 1): listed by NicheNet v1; predicted
- Cnr2 (Cannabinoid receptor 2): listed by NicheNet v1; predicted
- Cxcr1 (C-X-C chemokine receptor type 1): listed by NicheNet v1; predicted
- Cxcr2 (C-X-C chemokine receptor type 2): listed by NicheNet v1; predicted
- Cxcr3 (C-X-C chemokine receptor type 3): listed by NicheNet v1; predicted
- Cxcr4 (C-X-C chemokine receptor type 4): listed by NicheNet v1; predicted
- Cxcr5 (C-X-C chemokine receptor type 5): listed by NicheNet v1; predicted
- Cxcr6 (C-X-C chemokine receptor type 6): listed by NicheNet v1; predicted
- Drd2 (Dopamine receptor D2): listed by NicheNet v1; predicted
- Drd3 (Dopamine receptor D3): listed by NicheNet v1; predicted
- Drd4 (Dopamine receptor D4): listed by NicheNet v1; predicted
- Fpr1 (N-formyl peptide receptor 1): listed by NicheNet v1; predicted
- Fpr2 (Formyl peptide receptor 2): listed by NicheNet v1; predicted
- Gabbr1 (Gamma-aminobutyric acid type B receptor subunit 1): listed by NicheNet v1; predicted
- Gabbr2 (Gamma-aminobutyric acid type B receptor subunit 2): listed by NicheNet v1; predicted
- Galr1 (Galanin receptor type 1): listed by NicheNet v1; predicted
- Galr2 (Galanin receptor type 2): listed by NicheNet v1; predicted
- Galr3 (Galanin receptor type 3): listed by NicheNet v1; predicted
- Gper1 (G protein-coupled estrogen receptor 1): listed by NicheNet v1; predicted
- Gpr17 (Uracil nucleotide/cysteinyl leukotriene receptor): listed by NicheNet v1; predicted
- Gpr18 (N-arachidonyl glycine receptor): listed by NicheNet v1; predicted
- Gpr55 (G protein-coupled receptor 55): listed by NicheNet v1; predicted
- Grm2 (Metabotropic glutamate receptor 2): listed by NicheNet v1; predicted
- Grm3 (Metabotropic glutamate receptor 3): listed by NicheNet v1; predicted
- Grm4 (Metabotropic glutamate receptor 4): listed by NicheNet v1; predicted
- Grm6 (Metabotropic glutamate receptor 6): listed by NicheNet v1; predicted
- Grm8 (Metabotropic glutamate receptor 8): listed by NicheNet v1; predicted
- Hrh3 (Histamine H3 receptor): listed by NicheNet v1; predicted
- Hrh4 (Histamine H4 receptor): listed by NicheNet v1; predicted
- Htr1a (5-hydroxytryptamine receptor 1A): listed by NicheNet v1; predicted
- Htr1b (5-hydroxytryptamine receptor 1B): listed by NicheNet v1; predicted
- Htr1d (5-hydroxytryptamine receptor 1D): listed by NicheNet v1; predicted
- Htr1f (5-hydroxytryptamine receptor 1F): listed by NicheNet v1; predicted
- Htr5a (5-hydroxytryptamine receptor 5A): listed by NicheNet v1; predicted
- Lpar1 (Lysophosphatidic acid receptor 1): listed by NicheNet v1; predicted
- Lpar2 (Lysophosphatidic acid receptor 2): listed by NicheNet v1; predicted
- Lpar3 (Lysophosphatidic acid receptor 3): listed by NicheNet v1; predicted
- Lpar5 (Lysophosphatidic acid receptor 5): listed by NicheNet v1; predicted
- Mchr1 (Melanin-concentrating hormone receptor 1): listed by NicheNet v1; predicted
- Mtnr1b (Melatonin receptor type 1B): listed by NicheNet v1; predicted
- Nmur1 (Neuromedin-U receptor 1): listed by NicheNet v1; predicted
- Nmur2 (Neuromedin-U receptor 2): listed by NicheNet v1; predicted
- Npbwr1 (Neuropeptides B/W receptor type 1): listed by NicheNet v1; predicted
- Npy1r (Neuropeptide Y receptor type 1): listed by NicheNet v1; predicted
- Npy2r (Neuropeptide Y receptor type 2): listed by NicheNet v1; predicted
- Npy4r (Neuropeptide Y receptor type 4): listed by NicheNet v1; predicted
- Npy5r (Neuropeptide Y receptor type 5): listed by NicheNet v1; predicted
- Oprd1 (Delta-type opioid receptor): listed by NicheNet v1; predicted
- Oprk1 (Kappa-type opioid receptor): listed by NicheNet v1; predicted
- Oprl1 (Nociceptin receptor): listed by NicheNet v1; predicted
- Oprm1 (Mu-type opioid receptor): listed by NicheNet v1; predicted
- Oxgr1 (2-oxoglutarate receptor 1): listed by NicheNet v1; predicted
- P2ry12 (P2Y purinoceptor 12): listed by NicheNet v1; predicted
- P2ry13 (P2Y purinoceptor 13): listed by NicheNet v1; predicted
- P2ry14 (P2Y purinoceptor 14): listed by NicheNet v1; predicted
- P2ry4 (P2Y purinoceptor 4): listed by NicheNet v1; predicted
- Ptgdr2 (Prostaglandin D2 receptor 2): listed by NicheNet v1; predicted
- Ptger3 (Prostaglandin E2 receptor EP3 subtype): listed by NicheNet v1; predicted
- Rxfp3 (Relaxin-3 receptor 1): listed by NicheNet v1; predicted
- Rxfp4 (Relaxin-3 receptor 2): listed by NicheNet v1; predicted
- S1pr1 (Sphingosine 1-phosphate receptor 1): listed by NicheNet v1; predicted
- S1pr2 (Sphingosine 1-phosphate receptor 2): listed by NicheNet v1; predicted
- S1pr3 (Sphingosine 1-phosphate receptor 3): listed by NicheNet v1; predicted
- S1pr4 (Sphingosine 1-phosphate receptor 4): listed by NicheNet v1; predicted
- S1pr5 (Sphingosine 1-phosphate receptor 5): listed by NicheNet v1; predicted
- Sstr1 (Somatostatin receptor type 1): listed by NicheNet v1; predicted
- Sstr2 (Somatostatin receptor type 2): listed by NicheNet v1; predicted
- Sstr3 (Somatostatin receptor type 3): listed by NicheNet v1; predicted
- Sstr4 (Somatostatin receptor type 4): listed by NicheNet v1; predicted
- Sstr5 (Somatostatin receptor type 5): listed by NicheNet v1; predicted
- Sucnr1 (Succinate receptor 1): listed by NicheNet v1; predicted
- Tas2r108: listed by NicheNet v1; predicted
- Tas2r114 (Taste receptor type 2 member 114): listed by NicheNet v1; predicted
- Tas2r118: listed by NicheNet v1; predicted
- Tas2r119 (Taste receptor type 2 member 119): listed by NicheNet v1; predicted
- Tas2r120 (Taste receptor type 2 member 120): listed by NicheNet v1; predicted
- Tas2r121: listed by NicheNet v1; predicted
- Tas2r126: listed by NicheNet v1; predicted
- Tas2r130: listed by NicheNet v1; predicted
- Tas2r135 (Taste receptor type 2 member 135): listed by NicheNet v1; predicted
- Tas2r136 (Taste receptor type 2 member 136): listed by NicheNet v1; predicted
- Tas2r137: listed by NicheNet v1; predicted
- Tas2r138: listed by NicheNet v1; predicted
- Tas2r139: listed by NicheNet v1; predicted
- Tas2r140 (Taste receptor type 2 member 140): listed by NicheNet v1; predicted
- Tas2r144: listed by NicheNet v1; predicted
- Vtn (Vitronectin): listed by NicheNet v1; predicted